Reaction: PMF [side 1] + xylitol [side 1] = PMF [side 2] + xylitol [side 2]
Mass and charge balanced. Transport between compartments.

The same reaction in each source database:
- ModelSEED: H+ [outside] + Xylitol [outside] = H+ [inside] + Xylitol [inside]

Names: TRANS-RXNAVI-26524.ce.brachyexp.XYLITOL_XYLITOL; Xylitol transport via proton symport

Source identifiers: ModelSEED rxn12532
MetaNetX MNXR137055
